Pathway figure: A chemically induced proximity system engineered from the plant auxin signaling pathway †Electronic supplementary information (ESI) available. See DOI: 10.1039/c8sc02353k
Paper: A chemically induced proximity system engineered from the plant auxin signaling pathway †Electronic supplementary information (ESI) available. See DOI: 10.1039/c8sc02353k . Weiye Zhao, et al. Chem Sci. 2018 Jul 14;9(26):5822-5827. PMC6050582, F1

Caption: . Engineering the auxin pathway for the development of a chemically induced proximity method. By engineering TIR1 to disrupt the association of TIR1 with a SCF protein complex, the auxin-induced protein degradation capability is abolished while the auxin-induced dimerization of TIR1 and AID remains unaffected.
